Regulation of toll-like receptor signaling
Homo sapiens pathway, WikiPathways WP1449
Classified as: Toll-like receptor signaling pathway

Toll-like receptors (TLRs) are critical pattern recognition receptors (PRRs) that recognize pathogen-associated molecular patterns (PAMPs), which are conserved and specific molecular "signatures" expressed by pathogens. TLR ligation triggers distinct but shared signaling pathways that lead to effector mechanisms in innate immune responses. TLR specificity and activation are strictly and finely tuned at multiple levels of various signal transduction pathways, resulting in complex signaling platforms. Many molecules, ranging from membrane and cytosol to nuclear, contribute to TLR ligand discrimination or receptor signaling and play different roles in the regulation of TLR responses via different mechanisms, such as cross-regulation, protein modification, helper cofactors, and posttranscriptional and epigenetic regulation. [https://www.ncbi.nlm.nih.gov/pubmed/23163321]

Proteins on this pathway have targeted assays available via the [https://assays.cancer.gov/available_assays?wp_id=WP1449 CPTAC Assay Portal]

Interactions (the order is not curated; it follows the arrows of the diagram):
1. Lipoprotein (Lipoarabinomannans (Mycobacteria), Zymosan (yeast), Peptidoglycan (G+)) -> (TLR1, TLR2)
2. Lipoprotein (Lipoarabinomannans (Mycobacteria), Zymosan (yeast), Peptidoglycan (G+)) -> (TLR6, TLR2)
3. (TLR1, TLR2) -> RAC1 (PPrel; activation)
4. (TLR1, TLR2) -> MYD88
5. RAC1 -> hsa:23533 hsa:5290 hsa:5291 hsa:5293 hsa:5294 hsa:5295 hsa:5296 hsa:8503 (PIK3R1, PIK3CB, PIK3CG, PIK3R5, PIK3CD, PIK3R3, PIK3R2, PIK3CA) (PPrel; activation)
6. hsa:23533 hsa:5290 hsa:5291 hsa:5293 hsa:5294 hsa:5295 hsa:5296 hsa:8503 (PIK3R1, PIK3CB, PIK3CG, PIK3R5, PIK3CD, PIK3R3, PIK3R2, PIK3CA) -> hsa:10000 hsa:207 hsa:208 (AKT2, AKT3, AKT1) (dashed line; PPrel; indirect)
7. hsa:10000 hsa:207 hsa:208 (AKT2, AKT3, AKT1) -> hsa:4790 hsa:4791 hsa:5970 (NFKB1, RELA, NFKB2) (dashed line; PPrel; indirect)
8. hsa:4790 hsa:4791 hsa:5970 (NFKB1, RELA, NFKB2) drives transcription or translation of (IL12B, IL12A, TNF, IL1B, IL6)
9. hsa:4790 hsa:4791 hsa:5970 (NFKB1, RELA, NFKB2) -> hsa-let-7i (gene) (MIRLET7I) (downregulates)
10. hsa:4790 hsa:4791 hsa:5970 (NFKB1, RELA, NFKB2) drives transcription or translation of (CCL5, CCL3, IL8 (CXCL8), CCL4)
11. (IL12B, IL12A, TNF, IL1B, IL6) -> Proinflammatory effects (dashed line)
12. (CCL5, CCL3, IL8 (CXCL8), CCL4) -> Chemotactic effects (Neutrophil, immature DC, NK cell) [nucleus] (dashed line)
13. MYD88 -> FADD (PPrel; activation)
14. FADD -> CASP8 (PPrel; activation)
15. CASP8 -> [Apoptosis] (dashed line)
16. (TLR6, TLR2) -> MYD88
17. TLR2s -| TLR2
18. TLR2 -> RAC1
19. TLR2 is linked to SFTPD
20. SFTPD is linked to TLR4
21. TLR4 is linked to (MBL2, SYK)
22. TLR4 -> MYD88 (PPrel; activation)
23. TLR4 -> TICAM2 (PPrel; activation)
24. MYD88 -> (IRAK1, IRAK4)
25. MYD88 is linked to IRAK3
26. IRAK3 -| (IRAK1, IRAK4)
27. IRAK3 is linked to TRAF6
28. TRAF6 -> MAP3K7 (PPrel; activation)
29. TRAF6 is linked to IRAK2
30. TRAF6 -> IRF5 (PPrel; activation)
31. MAP3K7 -> CHUK
32. MAP3K7 -> hsa:5606 hsa:5608 (MAP2K6, MAP2K3) (PPrel; activation)
33. MAP3K7 -> hsa:5609 hsa:6416 (MAP2K4, MAP2K7) (PPrel; activation)
34. hsa:5606 hsa:5608 (MAP2K6, MAP2K3) -> hsa:1432 hsa:5600 hsa:5603 hsa:6300 (MAPK12, MAPK14, MAPK13, MAPK11) (PPrel; activation)
35. hsa:1432 hsa:5600 hsa:5603 hsa:6300 (MAPK12, MAPK14, MAPK13, MAPK11) -> hsa:2353 hsa:3725 (JUN, FOS) (PPrel; activation)
36. hsa:2353 hsa:3725 (JUN, FOS) drives transcription or translation of (IL12B, IL12A, TNF, IL1B, IL6)
37. hsa:2353 hsa:3725 (JUN, FOS) drives transcription or translation of (CCL5, CCL3, IL8 (CXCL8), CCL4)
38. hsa:5609 hsa:6416 (MAP2K4, MAP2K7) -> hsa:5599 hsa:5601 hsa:5602 (MAPK10, MAPK8, MAPK9) (PPrel; activation)
39. hsa:5599 hsa:5601 hsa:5602 (MAPK10, MAPK8, MAPK9) -> hsa:2353 hsa:3725 (JUN, FOS) (PPrel; activation)
40. IRAK2 is linked to IRAK1
41. IRAK2 is linked to MYD88
42. IRAK2 is linked to TLR3
43. MYD88 -> MyD88-dependent pathway
44. TLR3 -> TICAM1 (PPrel; activation)
45. TICAM1 -> RIPK1
46. TICAM1 -> TRAF3 (PPrel; activation)
47. TRAF3 -> (TBK1, IKBKE)
48. (TBK1, IKBKE) -> IRF7
49. (TBK1, IKBKE) -> IRF3
50. IRF7 drives transcription or translation of hsa:3439 hsa:3440 hsa:3441 hsa:3442 hsa:3443 hsa:3444 hsa:3445 hsa:3446 hsa:3447 hsa:3448 hsa:3449 hsa:3451 hsa:3452 (IFNA10, IFNA8, IFNA16, IFNA2, IFNA7, IFNA21, IFNA17, IFNA14, IFNA4, IFNA1, IFNA13, IFNA5, IFNA6)
51. hsa:3439 hsa:3440 hsa:3441 hsa:3442 hsa:3443 hsa:3444 hsa:3445 hsa:3446 hsa:3447 hsa:3448 hsa:3449 hsa:3451 hsa:3452 (IFNA10, IFNA8, IFNA16, IFNA2, IFNA7, IFNA21, IFNA17, IFNA14, IFNA4, IFNA1, IFNA13, IFNA5, IFNA6) -> Antiviral effects [nucleus] (dashed line)
52. IRF3 drives transcription or translation of (CD80, CD40, CD86)
53. IRF3 drives transcription or translation of hsa:3439 hsa:3440 hsa:3441 hsa:3442 hsa:3443 hsa:3444 hsa:3445 hsa:3446 hsa:3447 hsa:3448 hsa:3449 hsa:3451 hsa:3452 (IFNA10, IFNA8, IFNA16, IFNA2, IFNA7, IFNA21, IFNA17, IFNA14, IFNA4, IFNA1, IFNA13, IFNA5, IFNA6)
54. IRF3 drives transcription or translation of (CXCL10, CXCL9, CXCL11)
55. (CD80, CD40, CD86) -> T cell stimulation [nucleus] (dashed line)
56. (CXCL10, CXCL9, CXCL11) -> Chemotactic effects (T cell) [nucleus] (dashed line)
57. IRF5 drives transcription or translation of (CCL5, CCL3, IL8 (CXCL8), CCL4)
58. TICAM2 is linked to IRAK2
59. TICAM2 -> TICAM1 (PPrel; activation)
60. TIRAP -> (IRAK1, IRAK4)
61. (RNF31, RBCK1) -> IKBKG
62. CUEDC2 -| IKBKG
63. MLST8 -| CHUK
64. hsa-mir-105-1 (MIR105-1) -| TLR2
65. SMAD6 -| PELI1
66. PELI1 is linked to TRAF6
67. PELI1 is linked to IRAK1
68. MIR155 -| SOCS1
69. SOCS1 -| TIRAP
70. SQSTM1 is linked to IKBKG
71. SQSTM1 is linked to TRAF6
72. USP7 -| IKBKG
73. USP7 -| TRAF6
74. RNF41 -| TIRAP
75. PELI2 is linked to (IRAK1, IRAK4)
76. PELI3 is linked to (IRAK1, IRAK4)
77. Tifa is linked to TRAF6
78. Tifa is linked to IRAK1
79. CTNNAL1 -| IKBKB
80. IKBKB -> NFKBIA (PPrel; activation)
81. IKBKB -> NFKB1
82. NFKBIA -> Degradation (dashed line)
83. NFKBIA is linked to CISH
84. NFKB1 -> Degradation (dashed line)
85. (hsa-let-7e (MIRLET7E), hsa-mir-98 (MIR98)) -| CISH
86. PLK1 -| IKBKB
87. LPS(G-) -> CD14
88. CD14 -> TLR4 (PPrel; activation)
89. BTK -> TIRAP
90. Trim30 -| MAP3K7IP2 (TAB2)
91. Trim30 -| MAP3K7IP3 (TAB3)
92. Trim30 -| MAP3K7
93. IRAK4 -> TRAF6
94. MAP3K8 -> Degradation (dashed line)
95. MAP3K8 -> hsa:5604 hsa:5605 (MAP2K1, MAP2K2) (PPrel; activation)
96. hsa:5604 hsa:5605 (MAP2K1, MAP2K2) -> hsa:5594 hsa:5595 (MAPK3, MAPK1) (PPrel; activation)
97. hsa:5594 hsa:5595 (MAPK3, MAPK1) -> hsa:2353 hsa:3725 (JUN, FOS) (PPrel; activation)
98. LY96 is linked to SFTPA1 (SFTPA2)
99. LY96 is linked to SFTPD
100. LY96 -> TLR4
101. SFTPA1 (SFTPA2) is linked to TLR2
102. SFTPA1 (SFTPA2) is linked to TLR4
103. PTPN6 -| MAP3K7
104. TNFAIP3 -| TRAF6
105. SIGIRR -| TLR4
106. SIGIRR -| MYD88
107. CYLD -| TRAF6
108. NEU1 -> TLR4
109. FBXW5 -| MAP3K7
110. MYD88s -| MYD88
111. (CD180, TLR4s) -| TLR4
112. TRAF6 -> MAP3K7
113. TREM1 is linked to TLR4
114. hsa-let-7e -| TLR4
115. Flagellin -> TLR5
116. TLR5 -> MYD88 (PPrel; activation)
117. MIR146A -| TRAF6
118. MIR146A -| IRAK1
119. MIR146A -| IRAK2
120. TICAM2 (TAG) (TMED7) -| TICAM2
121. RNF216 -| TLR4
122. RNF216 -| TLR9
123. RNF216 -| TRAF3
124. TLR9 -> MYD88
125. MYD88 -> IRAK1 (PPrel; activation)
126. MYD88 -> IRAK4
127. IRAK4 -> TRAF6 (PPrel; activation)
128. IRAK4 -> IRAK1 (PPrel; activation)
129. TRAF6 -> IRF7 (PPrel; activation)
130. IRAK1 -> IRF7 (PPrel; activation)
131. ssRNA (Imidazoquinolin, (anti-viral compounds)) -> hsa:51284 hsa:51311 (TLR7, TLR8) (PMID 11812998, 12032557)
132. hsa:51284 hsa:51311 (TLR7, TLR8) -> MYD88 (PPrel; activation)
133. TRAFD1 -| TRAF6
134. TRAFD1 -| TRAF3
135. Unmethylated CpG DNA -> TLR9
136. CHUK -> IRF7
137. OTUD5 -| TRAF3
138. ZMYND11 is linked to TICAM1
139. SPP1 -> IRF7
140. dsRNA -> TLR3
141. SARM1 -| TICAM1
142. RNF41 -> TBK1
143. IFNB1 [nucleus] -> IFNB1
144. IFNB1 -> hsa:3454 hsa:3455 (IFNAR1, IFNAR2) (PPrel; activation)
145. hsa:3454 hsa:3455 (IFNAR1, IFNAR2) -> STAT1 (PPrel; activation)
146. STAT1 drives transcription or translation of (CXCL10, CXCL9, CXCL11) (GErel; expression)

Also drawn, without a connecting line: LBP; MAP3K7IP1 (TAB1); IFNB1 [nucleus]

Genes and proteins (146): LY96, MAPK12, RNF31, IRAK1, MIR105-1, MIRLET7I, PELI1, NFKB1, RNF41, CD80, JUN, IFNA10, TLR1, TIRAP, TLR9, STAT1, IRAK4, TLR5, PIK3R1, TICAM1, IFNA8, MAPK14, TRAF6, AKT2, CCL5, PELI2, TOLLIP, IL12B, PIK3CB, TLR2, PIK3CG, IFNA16, TRAF3, PELI3, TLR6, MAPK10, IRAK2, PIK3R5, MBL2, IFNA2, CHUK, CYLD, TBK1, AKT3, TAB3, NFKBIA, IL12A, IFNA7, SIGIRR, IFNA21, TNF, CD40, IFNA17, IFNB1, CD180, CUEDC2, CASP8, SYK, SPP1, CCL3, CXCL10, OTUD5, TLR4, IRAK3, SARM1, PLK1, IFNA14, TLR7, IFNA4, IKBKE, MIR146A, IFNA1, IRF7, MAP2K4, IL1B, MIRLET7E, RBCK1, MYD88, TLR8, MAP3K7, MAP2K6, SOCS1, CTNNAL1, TICAM2, TRAFD1, CISH, MIR155, IRF3, USP7, BTK, IL6, CD86, MAPK3, PIK3CD, MAPK13, IFNA13, CD14, TNFAIP3, TIFA, TMED7, MIR98, NEU1, MLST8, RNF216, IFNAR1, MAPK8, RIPK1, SMAD6, LBP, IRF5, TAB2, TAB1, CXCL8, MAPK1, SQSTM1, MAP2K1, SFTPA2, PTPN6, FADD, MAP2K2, IFNAR2, IFNA5, PIK3R3, MAP3K8, RAC1, PIK3R2, MAP2K7, CXCL9, SFTPD, TLR3, IFNA6, AKT1, MAPK11, MAP2K3, TREM1, ZMYND11, RELA, CCL4, IKBKG, NFKB2, IKBKB, FOS, PIK3CA, CXCL11, MAPK9, FBXW5

Metabolites: Lipoarabinomannans (Mycobacteria), Zymosan (yeast), Peptidoglycan (G+), Imidazoquinolin, (anti-viral compounds)

Linked pathways: Jak-STAT signaling pathway; Ubiquitin mediated proteolysis; Complement and coagulation cascades; MAPK signaling pathway; Apoptosis
Diagram labels: Inflammatory cytokines; LUBAC; Downregulates; IKK; +Ub; -Ub; Costimulatory molecules; Nucleus; Specific pathway in pDCs; MyD88-independent pathway; Endosome; Cytokine-cytokine receptor interaction; Autocrine / Paracrine
Notes on components:
- LY96: Original kegg element: gene;71;hsa:23643
- MAPK12: Original kegg element: gene;40;hsa:1432 hsa:5600 hsa:5603 hsa:6300
- IRAK1: Original kegg element: gene;4;hsa:3654
- NFKB1: Original kegg element: gene;10;hsa:4790 hsa:4791 hsa:5970
- CD80: Original kegg element: gene;69;hsa:941
- JUN: Original kegg element: gene;35;hsa:2353 hsa:3725
- IFNA10: Original kegg element: gene;27;hsa:3439 hsa:3440 hsa:3441 hsa:3442 hsa:3443 hsa:3444 hsa:3445 hsa:3446 hsa:3447 hsa:3448 hsa:3449 hsa:3451 hsa:3452
- TLR1: Original kegg element: gene;75;hsa:7096
- TIRAP: Original kegg element: gene;83;hsa:114609
- TLR9: Original kegg element: gene;78;hsa:54106
- STAT1: Original kegg element: gene;62;hsa:6772
- IRAK4: Original kegg element: gene;5;hsa:51135
- TLR5: Original kegg element: gene;72;hsa:7100
- PIK3R1: Original kegg element: gene;55;hsa:23533 hsa:5290 hsa:5291 hsa:5293 hsa:5294 hsa:5295 hsa:5296 hsa:8503
- NFKB1: Original kegg element: gene;14;hsa:4790
- TICAM1: Original kegg element: gene;82;hsa:148022
- IFNA8: Original kegg element: gene;27;hsa:3439 hsa:3440 hsa:3441 hsa:3442 hsa:3443 hsa:3444 hsa:3445 hsa:3446 hsa:3447 hsa:3448 hsa:3449 hsa:3451 hsa:3452
- MAPK14: Original kegg element: gene;40;hsa:1432 hsa:5600 hsa:5603 hsa:6300
- TRAF6: Original kegg element: gene;53;hsa:7189
- AKT2: Original kegg element: gene;60;hsa:10000 hsa:207 hsa:208
- CCL5: Original kegg element: gene;58;hsa:6352
- TOLLIP: Original kegg element: gene;81;hsa:54472
- IL12B: Original kegg element: gene;45;hsa:3592 hsa:3593
- PIK3CB: Original kegg element: gene;55;hsa:23533 hsa:5290 hsa:5291 hsa:5293 hsa:5294 hsa:5295 hsa:5296 hsa:8503
- PIK3CG: Original kegg element: gene;55;hsa:23533 hsa:5290 hsa:5291 hsa:5293 hsa:5294 hsa:5295 hsa:5296 hsa:8503
- IFNA16: Original kegg element: gene;27;hsa:3439 hsa:3440 hsa:3441 hsa:3442 hsa:3443 hsa:3444 hsa:3445 hsa:3446 hsa:3447 hsa:3448 hsa:3449 hsa:3451 hsa:3452
- TRAF3: Original kegg element: gene;16;hsa:7187
- TLR6: Original kegg element: gene;76;hsa:10333
- MAPK10: Original kegg element: gene;50;hsa:5599 hsa:5601 hsa:5602
- PIK3R5: Original kegg element: gene;55;hsa:23533 hsa:5290 hsa:5291 hsa:5293 hsa:5294 hsa:5295 hsa:5296 hsa:8503
- IFNA2: Original kegg element: gene;27;hsa:3439 hsa:3440 hsa:3441 hsa:3442 hsa:3443 hsa:3444 hsa:3445 hsa:3446 hsa:3447 hsa:3448 hsa:3449 hsa:3451 hsa:3452
- CHUK: Original kegg element: gene;2;hsa:1147
- TBK1: Original kegg element: gene;52;hsa:29110
- AKT3: Original kegg element: gene;60;hsa:10000 hsa:207 hsa:208
- MAP3K7IP3 (TAB3): Original kegg element: gene;61;hsa:23118
- NFKBIA: Original kegg element: gene;64;hsa:4792
- IL12A: Original kegg element: gene;45;hsa:3592 hsa:3593
- IFNA7: Original kegg element: gene;27;hsa:3439 hsa:3440 hsa:3441 hsa:3442 hsa:3443 hsa:3444 hsa:3445 hsa:3446 hsa:3447 hsa:3448 hsa:3449 hsa:3451 hsa:3452
- IFNA21: Original kegg element: gene;27;hsa:3439 hsa:3440 hsa:3441 hsa:3442 hsa:3443 hsa:3444 hsa:3445 hsa:3446 hsa:3447 hsa:3448 hsa:3449 hsa:3451 hsa:3452
- TRAF6: Original kegg element: gene;3;hsa:7189
- TNF: Original kegg element: gene;66;hsa:7124
- CD40: Original kegg element: gene;29;hsa:958
- IFNA17: Original kegg element: gene;27;hsa:3439 hsa:3440 hsa:3441 hsa:3442 hsa:3443 hsa:3444 hsa:3445 hsa:3446 hsa:3447 hsa:3448 hsa:3449 hsa:3451 hsa:3452
- IFNB1: Original kegg element: gene;26;hsa:3456
- CASP8: Original kegg element: gene;87;hsa:841
- TIRAP: Original kegg element: gene;46;hsa:114609
- SPP1: Original kegg element: gene;15;hsa:6696
- CCL3: Original kegg element: gene;44;hsa:6348
- TLR2: Original kegg element: gene;70;hsa:7097
- CXCL10: Original kegg element: gene;25;hsa:3627
- TLR4: Original kegg element: gene;79;hsa:7099
- IFNA14: Original kegg element: gene;27;hsa:3439 hsa:3440 hsa:3441 hsa:3442 hsa:3443 hsa:3444 hsa:3445 hsa:3446 hsa:3447 hsa:3448 hsa:3449 hsa:3451 hsa:3452
- TLR7: Original kegg element: gene;39;hsa:51284 hsa:51311
- IFNA4: Original kegg element: gene;27;hsa:3439 hsa:3440 hsa:3441 hsa:3442 hsa:3443 hsa:3444 hsa:3445 hsa:3446 hsa:3447 hsa:3448 hsa:3449 hsa:3451 hsa:3452
- IKBKE: Original kegg element: gene;54;hsa:9641
- IFNA1: Original kegg element: gene;27;hsa:3439 hsa:3440 hsa:3441 hsa:3442 hsa:3443 hsa:3444 hsa:3445 hsa:3446 hsa:3447 hsa:3448 hsa:3449 hsa:3451 hsa:3452
- IRF7: Original kegg element: gene;20;hsa:3665
- MAP2K4: Original kegg element: gene;63;hsa:5609 hsa:6416
- IL1B: Original kegg element: gene;51;hsa:3553
- MYD88: Original kegg element: gene;6;hsa:4615
- IRAK1: Original kegg element: gene;41;hsa:3654
- TLR8: Original kegg element: gene;39;hsa:51284 hsa:51311
- MAP3K7: Original kegg element: gene;37;hsa:6885
- MAP2K6: Original kegg element: gene;65;hsa:5606 hsa:5608
- TICAM2: Original kegg element: gene;80;hsa:353376
- IRF3: Original kegg element: gene;67;hsa:3661
- CHUK: Original kegg element: gene;42;hsa:1147
- IL6: Original kegg element: gene;57;hsa:3569
- CD86: Original kegg element: gene;28;hsa:942
- MAPK3: Original kegg element: gene;11;hsa:5594 hsa:5595
- IRAK4: Original kegg element: gene;86;hsa:51135
- PIK3CD: Original kegg element: gene;55;hsa:23533 hsa:5290 hsa:5291 hsa:5293 hsa:5294 hsa:5295 hsa:5296 hsa:8503
- MAPK13: Original kegg element: gene;40;hsa:1432 hsa:5600 hsa:5603 hsa:6300
- IFNA13: Original kegg element: gene;27;hsa:3439 hsa:3440 hsa:3441 hsa:3442 hsa:3443 hsa:3444 hsa:3445 hsa:3446 hsa:3447 hsa:3448 hsa:3449 hsa:3451 hsa:3452
- CD14: Original kegg element: gene;84;hsa:929
- IFNB1: Original kegg element: gene;1;hsa:3456
- IFNAR1: Original kegg element: gene;49;hsa:3454 hsa:3455
- MYD88: Original kegg element: gene;8;hsa:4615
- MAPK8: Original kegg element: gene;50;hsa:5599 hsa:5601 hsa:5602
- RIPK1: Original kegg element: gene;17;hsa:8737
- LBP: Original kegg element: gene;77;hsa:3929
- MYD88: Original kegg element: gene;7;hsa:4615
- IRF5: Original kegg element: gene;21;hsa:3663
- MAP3K7IP2 (TAB2): Original kegg element: gene;59;hsa:10454
- MAP3K7IP1 (TAB1): Original kegg element: gene;59;hsa:10454
- IL8 (CXCL8): Original kegg element: gene;43;hsa:3576
- MAPK1: Original kegg element: gene;11;hsa:5594 hsa:5595
- MAP2K1: Original kegg element: gene;12;hsa:5604 hsa:5605
- FADD: Original kegg element: gene;56;hsa:8772
- MAP2K2: Original kegg element: gene;12;hsa:5604 hsa:5605
- IFNAR2: Original kegg element: gene;49;hsa:3454 hsa:3455
- TRAF6: Original kegg element: gene;9;hsa:7189
- IFNA5: Original kegg element: gene;27;hsa:3439 hsa:3440 hsa:3441 hsa:3442 hsa:3443 hsa:3444 hsa:3445 hsa:3446 hsa:3447 hsa:3448 hsa:3449 hsa:3451 hsa:3452
- PIK3R3: Original kegg element: gene;55;hsa:23533 hsa:5290 hsa:5291 hsa:5293 hsa:5294 hsa:5295 hsa:5296 hsa:8503
- MYD88: Original kegg element: gene;47;hsa:4615
- MAP3K8: Original kegg element: gene;13;hsa:1326
- RAC1: Original kegg element: gene;48;hsa:5879
- TLR2: Original kegg element: gene;74;hsa:7097
- PIK3R2: Original kegg element: gene;55;hsa:23533 hsa:5290 hsa:5291 hsa:5293 hsa:5294 hsa:5295 hsa:5296 hsa:8503
- MAP2K7: Original kegg element: gene;63;hsa:5609 hsa:6416
- CXCL9: Original kegg element: gene;24;hsa:4283
- TLR3: Original kegg element: gene;73;hsa:7098
- IFNA6: Original kegg element: gene;27;hsa:3439 hsa:3440 hsa:3441 hsa:3442 hsa:3443 hsa:3444 hsa:3445 hsa:3446 hsa:3447 hsa:3448 hsa:3449 hsa:3451 hsa:3452
- AKT1: Original kegg element: gene;60;hsa:10000 hsa:207 hsa:208
- MAPK11: Original kegg element: gene;40;hsa:1432 hsa:5600 hsa:5603 hsa:6300
- MAP2K3: Original kegg element: gene;65;hsa:5606 hsa:5608
- RELA: Original kegg element: gene;10;hsa:4790 hsa:4791 hsa:5970
- CCL4: Original kegg element: gene;38;hsa:6351
- IKBKG: Original kegg element: gene;85;hsa:8517
- NFKB2: Original kegg element: gene;10;hsa:4790 hsa:4791 hsa:5970
- IKBKB: Original kegg element: gene;36;hsa:3551
- FOS: Original kegg element: gene;35;hsa:2353 hsa:3725
- PIK3CA: Original kegg element: gene;55;hsa:23533 hsa:5290 hsa:5291 hsa:5293 hsa:5294 hsa:5295 hsa:5296 hsa:8503
- CXCL11: Original kegg element: gene;23;hsa:6373
- MAPK9: Original kegg element: gene;50;hsa:5599 hsa:5601 hsa:5602
References:
- Toll-like receptor signaling pathway https://www.kegg.jp/pathway/hsa04620. KEGG Pathway map04620
- Qian C et al. (2013) Regulation of Toll-like receptor signaling pathways in innate immune responses. Ann N Y Acad Sci. PMID 23163321
- Hemmi H et al. (2002) Small anti-viral compounds activate immune cells via the TLR7 MyD88-dependent signaling pathway. Nat Immunol. PMID 11812998
- Jurk M et al. (2002) Human TLR7 or TLR8 independently confer responsiveness to the antiviral compound R-848. Nat Immunol. PMID 12032557